Curated chemical-gene interactions, Comparative Toxicogenomics Database
Organism: Homo sapiens

Interactions in context:
- the compound inhibits the reaction [sodium arsenite results in increased expression of CDKN1A protein] (PMID 15734884)
- the compound inhibits the reaction [sodium arsenite results in increased phosphorylation of and results in increased activity of ERBB2 protein] (PMID 15734884)
- the compound results in decreased activity of and results in decreased phosphorylation of ERBB2 protein (PMID 20058253)
- the compound inhibits the reaction [sodium arsenite results in increased expression of TP53 protein] (PMID 15734884)

Compound: tyrphostin AG825 (MeSH C098214)
